# Focal adhesion kinase 1 (gene PTK2, UniProt Q05397, HMDBP01281, locus 8q24.3); also called FADK 1, Protein-tyrosine kinase 2, pp125FAK

Organism: Homo sapiens
Type: enzyme
EC: 2.7.10.2
Location: Cell membrane; Peripheral membrane protein; Cytoplasmic side; Cell junction; focal adhesion
General function: Involved in binding
Specific function: Non-receptor protein-tyrosine kinase implicated in signaling pathways involved in cell motility, proliferation and apoptosis. Activated by tyrosine-phosphorylation in response to either integrin clustering induced by cell adhesion or antibody cross-linking, or via G-protein coupled receptor (GPCR) occupancy by ligands such as bombesin or lysophosphatidic acid, or via LDL receptor occupancy. Plays a potential role in oncogenic transformations resulting in increased kinase activity
Domains: Pkinase_Tyr (PF07714), FERM_M (PF00373), Focal_AT (PF03623)

## Associated metabolites
Adenosine triphosphate; ADP; LysoPA(0:0/16:0); LysoPA(0:0/18:0); LysoPA(0:0/18:1(9Z)); LysoPA(0:0/18:2(9Z,12Z)); LysoPA(16:0/0:0); LysoPA(18:0/0:0); LysoPA(18:1(9Z)/0:0); LysoPA(18:2(9Z,12Z)/0:0); LysoPA(O-18:0/0:0); LysoPA(P-16:0/0:0)

## Gene Ontology
Component: membrane part; plasma membrane part; non-membrane-bounded organelle; intracellular non-membrane-bounded organelle; organelle; cell part; focal adhesion; cell-substrate adherens junction; adherens junction; anchoring junction; cytoskeleton; cell junction
Function: protein kinase activity; protein tyrosine kinase activity; transferase activity; transferase activity, transferring phosphorus-containing groups; kinase activity; nucleoside binding; purine nucleoside binding; adenyl nucleotide binding; adenyl ribonucleotide binding; atp binding; protein binding; molecular transducer activity; catalytic activity; signal transducer activity; binding
Process: metabolic process; signal complex assembly; cellular metabolic process; phosphate metabolic process; phosphorus metabolic process; phosphorylation; protein complex assembly; cellular protein complex assembly; protein amino acid phosphorylation; cellular component organization or biogenesis; cellular component organization; cellular component assembly; macromolecular complex assembly

## References
PMID 18669648, PMID 18691976, PMID 19369195, PMID 17081983, PMID 19413330, PMID 18083107, PMID 15951569, PMID 19534553, PMID 17389395, PMID 17344846, PMID 17192257, PMID 8247543, PMID 7692878, PMID 8422239, PMID 9422762, PMID 9756887, PMID 12387730, PMID 19787193